St3gal1 (MGI:MGI:98304)
Organism: Mus musculus
Type: Gene Ontology causal activity model

Annotated activities:
- St3gal1 has beta-galactoside (CMP) alpha-2,3-sialyltransferase activity [direct assay: PMID 9184827]
- St3gal1 acts causally upstream of or within protein phosphorylation [direct assay: PMID 9184827]
- St3gal1 acts causally upstream of or within glycoprotein biosynthetic process [direct assay: PMID 8375377]
Other statements:
- beta-galactoside (CMP) alpha-2,3-sialyltransferase activity